One lipid class (a kind of Hexosyl ceramide), from SwissLipids.
SMILES: CCCCCCCCCCC\C=C\[C@@H](O)[C@H](CO[C@@H]1O[C@H](CO)[C@@H](O)[C@H](O)[C@H]1O)NC([*])=O

This is Glucosyl ceramide (d16:1(4E)).